3-hexaprenyl-4-amino-5-methoxybenzoate (cpd32847) in ModelSEED biochemistry

formula C38H56NO3, charge -1, mass 574.865; SMILES COc1cc(C(=O)[O-])cc(C/C=C(\C)CC/C=C(\C)CC/C=C(\C)CC/C=C(\C)CC/C=C(\C)CCC=C(C)C)c1N; InChIKey DNPLRSNKHVWUBM-FRICUITQSA-M

Synonyms: 3-all trans-hexaprenyl-4-amino-5-methoxybenzoate; 3-hexaprenyl-4-amino-5-methoxybenzoic acid; HMAB

MetaCyc CPD-15192

Formed in:
- all-trans-Hexaprenyl diphosphate + 4-amino-3-methoxybenzoate => PPi + 3-hexaprenyl-4-amino-5-methoxybenzoate (rxn46729)
- S-Adenosyl-L-methionine + 3-hexaprenyl-4-amino-5-hydroxybenzoate <=> S-Adenosyl-homocysteine + H+ + 3-hexaprenyl-4-amino-5-methoxybenzoate (rxn48226)
Consumed in:
- H+ + 3-hexaprenyl-4-amino-5-methoxybenzoate => CO2 + 2-hexaprenyl-6-methoxyaminobenzene (rxn41359)